# AtoC regulon

Organism: Escherichia coli K-12 MG1655
Source: RegulonDB 14.5
Regulator type: transcription factor
Targets: 4 genes (4 activated, 0 repressed, 0 both)
Sequences: binding site in capitals, flanks in lower case

AtoC, also known as antizyme protein (Az), is a protein that regulates processes at the transcriptional and posttranslational levels . It inhibits posttranslationally ornithine decarboxylase (ODC) , which is a key enzyme for biosynthesis of the polyamines which are essential components for cellular growth and proliferation . On the other hand, in the presence of acetoacetate, AtoC regulates the transcription of the atoDAEB operon , whose products are involved in catabolism of short-chain fatty acids . However, transcriptome analyses have shown that this protein not only regulates this operon but also upregulates or downregulates 11 and 32 genes, respectively, that are involved in flagellar synthesis .

Regulated transcription units and genes:
- atoDAEB (promoter atoDp, sigma54): atoD, acetyl-CoA:acetoacetyl-CoA transferase subunit α; atoA, acetyl-CoA:acetoacetyl-CoA transferase subunit β; atoE, short chain fatty acid transporter; atoB, acetyl-CoA acetyltransferase
    activator when bound to P, site ccaaaacttgCTATGCAGAAATTTGCACAGtgcgcaattt at -138.5 from the transcription start; confirmed evidence (a person inferred or reviewed a computer inference of sequence function based on similarity to a consensus sequence.; binding of purified proteins; site mutation; gene expression analysis). PMID 16153782, 17616594, 2883171, 3025185
    activator when bound to P, site aatttgcacaGTGCGCAATTTTCTGCATAGccgctcattc at -119.5 from the transcription start; confirmed evidence (a person inferred or reviewed a computer inference of sequence function based on similarity to a consensus sequence.; binding of purified proteins; site mutation; gene expression analysis). PMID 16153782, 17616594, 2883171, 3025185

Encoded by: atoC
Also called: AtoC; AtoC response regulator; AtoC transcriptional activator; Az protein inhibitor of ODC
Active forms: AtoC-P
Effectors bound in the interactions listed: P
